KAR3 (SGD:S000006345)
GO-CAM causal activity model. Organism: Saccharomyces cerevisiae S288C.

Annotated activities:
- KAR3 has microtubule binding [direct assay: PMID 22734002]
- KAR3 has minus-end-directed microtubule motor activity [direct assay: PMID 8041770]
- KAR3 acts in nuclear migration involved in conjugation with cellular fusion [mutant phenotype: PMID 2138512]
- KAR3 acts in karyogamy involved in conjugation with cellular fusion [mutant phenotype: PMID 2138512]
- KAR3 acts in meiotic cell cycle [direct assay: PMID 11729143]
- KAR3 acts causally upstream of or within ERAD pathway [mutant phenotype: PMID 39841550]
- KAR3 acts in mitotic sister chromatid cohesion [genetic interaction: PMID 14742714]
- KAR3 acts in regulation of mitotic spindle organization [mutant phenotype: PMID 25313961]
- KAR3 acts in mitotic cell cycle [mutant phenotype: PMID 9201713]
Other statements:
- KAR3 (active in mitotic spindle pole body) [direct assay: PMID 16533946]
- KAR3 (located in cytoplasmic microtubule) [direct assay: PMID 2138512]
- KAR3 (located in microtubule) [high throughput direct assay: PMID 14562095]
- KAR3 (located in nucleus) [high throughput direct assay: PMID 26928762]
- KAR3 (located in spindle pole body) [direct assay: PMID 8106549]
- KAR3 (located in spindle pole) [high throughput direct assay: PMID 14562095]